Pathway figure: Biogenesis of long non-coding RNAs (lncRNAs)
Paper: The role of non-coding RNAs in pleural mesothelioma. Giulia Tonnini, et al. Transl Oncol. 2025 Dec;62(NA). PMC12516569, F2

Caption: Biogenesis of long non-coding RNAs (lncRNAs). 1. lncRNAs arise through canonical or non-canonical pathways. In the canonical pathway, pre-lncRNAs undergo splicing, 5′ capping, and 3′ polyadenylation, which influence their stability and localization (A). Mature lncRNAs may be further stabilized by protein binding or chemical modifications (Ai). In a non-canonical route, splicing can generate small nucleolar lncRNAs (sno-lncRNAs) when snoRNA sequences are retained (Aii). Alternatively, as in MALAT1, ribonuclease P (RNase P) processing removes a tRNA-like structure at the 3′ end to yield a stable transcript (B). 2. lncRNAs function in both the nucleus and cytoplasm, where they regulate gene expression by interacting with DNA, RNA, or proteins. Designed with biorender.com
